Imidazolonepropionase (Probable imidazolonepropionase, amdhd1, UniProt Q561L6)

Organism: Xenopus laevis
EC: 3.5.2.7

Reactions catalysed
4-Imidazolone-5-propionic acid + Water => Formiminoglutamic acid